MNXR173468: R06104

Reaction: 2 alpha-D-glucose = D-cellobiose + H2O
Mass and charge balanced.
Compounds:
- alpha-D-glucose (MNXM1105027; chebi:17925), C6H12O6, charge 0, SMILES OC[C@H]1O[C@H](O)[C@H](O)[C@@H](O)[C@@H]1O
- D-cellobiose (MNXM726888; chebi:17057), C12H22O11, charge 0, SMILES OC[C@H]1O[C@@H](O[C@H]2[C@H](O)[C@@H](O)C(O)O[C@@H]2CO)[C@H](O)[C@@H](O)[C@@H]1O
- H2O (WATER; mnx:WATER), H2O, charge 0, SMILES [H]O[H]
EC numbers: 3.2.1.74 (glucan 1,4-beta-glucosidase)

The same reaction in each source database:
- ModelSEED rxn15585 (R06104): H2O + CELB = 2 alpha-D-Glucose
